Protein-L-methionine (cpd27941) in ModelSEED biochemistry

formula C5H10NOR2S, charge 1; SMILES *[NH2+][C@@H](CCSC)C(*)=O

Synonyms: a [protein]-L-methionine

MetaCyc Protein-L-methionine

Formed in:
- 2 H+ + 2 e- + Protein-L-methionine-S-S-oxides <=> H2O + Protein-L-methionine (rxn44769)
- 2 H+ + 2 e- + Protein-L-methionine-R-S-oxides <=> H2O + Protein-L-methionine (rxn46954)
- 2 H+ [outside] + 2 e- [inside] + Protein-L-methionine-R-S-oxides [outside] <=> H2O [outside] + Protein-L-methionine [outside] (rxn59173)
- 2 H+ [outside] + 2 e- [inside] + Protein-L-methionine-S-S-oxides [outside] <=> H2O [outside] + Protein-L-methionine [outside] (rxn59206)
Consumed in:
- H2O + Ox-Thioredoxin + Protein-L-methionine <=> Protein-L-methionine-R-S-oxides + Red-Thioredoxin (rxn17270, EC 1.8.4.12)
- H2O + Ox-Thioredoxin + Protein-L-methionine <=> Protein-L-Methionine-S-Oxides + Red-Thioredoxin (rxn25060, EC 1.8.4.11)
- H2O + Ox-Thioredoxin + Protein-L-methionine <=> trdrd + Protein-L-Methionine-S-Oxides (rxn30966)
- H2O + ETR-Quinones + Protein-L-methionine <=> ETR-Quinols + Protein-L-methionine-S-S-oxides (rxn43483)
- H2O + ETR-Quinones + Protein-L-methionine <=> ETR-Quinols + Protein-L-methionine-R-S-oxides (rxn44756)
- H2O + Ox-Thioredoxin + Protein-L-methionine <=> Red-Thioredoxin + Protein-L-methionine-S-S-oxides (rxn45654, EC 1.8.4.11)
- H2O [outside] + ETR-Quinones [inside] + Protein-L-methionine [outside] <=> ETR-Quinols [inside] + Protein-L-methionine-R-S-oxides [outside] (rxn58461)
- H2O [outside] + ETR-Quinones [inside] + Protein-L-methionine [outside] <=> ETR-Quinols [inside] + Protein-L-methionine-S-S-oxides [outside] (rxn58729)